Glycan: (GlcNAc)3 (Man)2
KEGG glycan G12331

## Properties
* Mass: 951.9
* Composition: (GlcNAc)3 (Man)2

## Cross-references
* CCSD
* GlyTouCan: G50581EF
* JCGGDB: JCGG-STR015958
